CDP-2,3-bis-O-(phytanyl)-sn-glycerol (cpd35985) in ModelSEED biochemistry

formula C52H99N3O13P2, charge -2, mass 1036.314; SMILES CC(C)CCC[C@@H](C)CCC[C@@H](C)CCC[C@@H](C)CCOC[C@@H](COP(=O)([O-])OP(=O)([O-])OC[C@H]1O[C@@H](n2ccc(N)nc2=O)[C@H](O)[C@@H]1O)OCC[C@H](C)CCC[C@H](C)CCC[C@H](C)CCCC(C)C; InChIKey JXITWCJAPKTFER-DDEUYAGPSA-L

Synonyms: 5'-O-[({[(2S)-2,3-bis{[(3R,7R,11R)-3,7,11,15-tetramethylhexadecyl]oxy}propoxy]phosphinato}oxy)phosphinato]cytidine; CDP-2,3-bis-O-phytanyl-sn-glycerol; CDP-2,3-di-O-(phytanyl)-sn-glycerol; CDP-archaeol(2-); saturated C20,C20 CDP-archaeol; saturated C20-C20 ether lipid; saturated C20,20 CDP-archaeol; saturated CDP-archaeol

MetaCyc CPD-15253; ChEBI 74004

Formed in:
- CTP + H+ + 2,3-Bis-(O-phytanyl)-sn-glycerol 1-phosphate <=> PPi + CDP-2,3-bis-O-(phytanyl)-sn-glycerol (rxn44084, EC 2.7.7.67)
Consumed in:
- L-Serine + CDP-2,3-bis-O-(phytanyl)-sn-glycerol <=> CMP + H+ + 2,3-O-phytanyl-sn-glycero-1-phosphoserine (rxn41413, EC 2.7.8.38)
- Inositol 3-phosphate + CDP-2,3-bis-O-(phytanyl)-sn-glycerol <=> CMP + H+ + 1-saturated archaetidyl-1D-myo-inositol 3-phosphate (rxn44994, EC 2.7.8.39)